Enterobacterial common antigen biosynthesis in Escherichia coli (strain UTI89 / UPEC)

Class: Bacterial outer membrane biogenesis

Member: TDP-N-acetylfucosamine:lipid II N-acetylfucosaminyltransferase, gene wecF (UTI89_C4350), UniProt Q1R4E3, EC 2.4.1.325
  beta-D-ManNAcA-(1->4)-alpha-D-GlcNAc-di-trans,octa-cis-undecaprenyl diphosphate + dTDP-4-acetamido-4,6-dideoxy-alpha-D-galactose = alpha-D-FucNAc4-(1->4)-beta-D-ManNAcA-(1->4)-D-GlcNAc-undecaprenyl diphosphate + dTDP + H(+) [RHEA:28759]
  Location: Cell inner membrane; Peripheral membrane protein
  Evidence for the pathway: by sequence model
Member: UDP-N-acetyl-D-mannosaminuronic acid transferase, gene wecG (UTI89_C4352), UniProt Q1R4E1, EC 2.4.1.180
  UDP-N-acetyl-alpha-D-mannosaminouronate + N-acetyl-alpha-D-glucosaminyl-di-trans,octa-cis-undecaprenyl diphosphate = beta-D-ManNAcA-(1->4)-alpha-D-GlcNAc-di-trans,octa-cis-undecaprenyl diphosphate + UDP + H(+) [RHEA:28366]
  Function: Catalyzes the synthesis of Und-PP-GlcNAc-ManNAcA (Lipid II), the second lipid-linked intermediate involved in enterobacterial common antigen (ECA) synthesis.
  Evidence for the pathway: by sequence model
Member: Probable ECA polymerase, gene wzyE (UTI89_C4351), UniProt Q1R4E2
  Location: Cell inner membrane; Multi-pass membrane protein
  Function: Probably involved in the polymerization of enterobacterial common antigen (ECA) trisaccharide repeat units.
  Evidence for the pathway: by sequence model
